Caption: Reaction pathway for the synthesis of the rhenium Si-rhodamine 10 and the structure of the technetium-99m radiolabelled Si-rhodamine 11.
Paper: Rhenium and technetium-complexed silicon rhodamines as near-infrared imaging probes for bimodal SPECT- and optical imaging. Thines Kanagasundaram, et al. Dalton Trans. ;49(22):7294-7298. PMC9161823, SF1
Pathway figure: Rhenium and technetium-complexed silicon rhodamines as near-infrared imaging probes for bimodal SPECT- and optical imaging
